Caption: MetaCore pathway analysis of the upregulated genes in ER+ patients from different public databases. The 501 significantly expressed genes in ER+ patients and in the MCF-7-estradiol group that were identified by the Venn diagram analysis were exported to the MetaCore pathway analysis tool to explore potential gene networks and signaling pathways impacted by the selected genes. (A) MetaCore pathway analysis indicated that the amino acid metabolism-related pathway and (B) the L-arginine pathway were significantly associated with ER+ patients and the MCF-7-estradiol group.
Paper: Gene signatures and potential therapeutic targets of amino acid metabolism in estrogen receptor-positive breast cancer. Chih-Yang Wang, et al. Am J Cancer Res. 2020;10(1):95-113. PMC7017735, F3
Pathway figure: MetaCore pathway analysis of the upregulated genes in ER+ patients from different public databases
